Organism: Bacillus subtilis 168
Source: SubtiWiki

Repressed targets (3):
Operon yveF-yveG-padC
  - yveF (BSU_34420), unknown
  - yveG (BSU_34410), unknown
  - padC (BSU_34400), phenolic acid decarboxylase

Regulon: padR regulon
transcriptional repressor
Regulator gene: transcriptional regulator of phenolic acid decarboxylase
Function: regulation of the phenolic acid stress response
Locus: BSU_08340
